Glycolysis in Moraxella sp

Class: Carbohydrate degradation

Sub-pathway: D-glyceraldehyde 3-phosphate from glycerone phosphate
Step 1 of 1: Triosephosphate isomerase, gene tpiA, UniProt Q01893, EC 5.3.1.1
  D-glyceraldehyde 3-phosphate = dihydroxyacetone phosphate [RHEA:18585]
  Location: Cytoplasm
  Function: Involved in the gluconeogenesis. Catalyzes stereospecifically the conversion of dihydroxyacetone phosphate (DHAP) to D-glyceraldehyde-3-phosphate (G3P).
  Evidence for the pathway: by sequence model
